Curated chemical-gene interactions, Comparative Toxicogenomics Database
Organism: Musca domestica

Interactions in context:
- PARA gene mutant form results in decreased susceptibility to the compound (PMID 29183579)

Compound: acrinathrin (MeSH C119568)
